trichloroethene + AH2 = (Z)-1,2-dichloroethene + chloride + A + H(+)
Rhea reaction RHEA:67992

Participants:
- trichloroethene: CHEBI:16602; formula C2HCl3, charge 0; SMILES ClC=C(Cl)Cl
- AH2 [hydrogen donor]: CHEBI:17499; formula H2R, charge 0; SMILES [H]*[H]
- (Z)-1,2-dichloroethene [cis-1,2-dichloroethene]: CHEBI:28805; formula C2H2Cl2, charge 0; SMILES Cl/C=C\Cl
- chloride: CHEBI:17996; formula Cl, charge -1; SMILES [Cl-]
- A [hydrogen acceptor]: CHEBI:13193; formula R, charge 0; SMILES *
- H(+) [hydron]: CHEBI:15378; formula H, charge 1; SMILES [H+]
Reaction SMILES (left to right): ClC=C(Cl)Cl.[H]*[H]>>Cl/C=C\Cl.[Cl-].*.[H+]
Status: approved, chemically balanced.
Gene Ontology function: GO:0050697 trichloroethene reductive dehalogenase activity
Cross-references: MetaCyc TCEREDCHLOR-RXN; KEGG R05501

Enzymes curated in Swiss-Prot (6 proteins, 5 organisms):
- Dehalobacter restrictus (strain DSM 9455 / PER-K23): pceA, Tetrachloroethene reductive dehalogenase (Q8GJ27; physiological direction left-to-right; experimental; PMID:12902251, PMID:8636034)
- Dehalococcoides mccartyi (strain ATCC BAA-2266 / KCTC 15142 / 195) (Dehalococcoides ethenogenes (strain 195)): tceA, Trichloroethene reductive dehalogenase (Q3ZAB8; physiological direction left-to-right; experimental; PMID:10671186, PMID:11097881)
- Desulfitobacterium hafniense (Desulfitobacterium frappieri): pceA, Tetrachloroethene reductive dehalogenase (Q848J2; physiological direction left-to-right; experimental; PMID:9575235); pceA, Tetrachloroethene reductive dehalogenase (Q8GJ31; physiological direction left-to-right; by similarity)
- Desulfitobacterium hafniense (strain Y51): pceA, Tetrachloroethene reductive dehalogenase (Q8L172; physiological direction left-to-right; experimental; PMID:12057934, PMID:24814779)
- Sulfurospirillum multivorans (Dehalospirillum multivorans): pceA, Tetrachloroethene reductive dehalogenase (O68252; physiological direction left-to-right; experimental; PMID:11976751, PMID:12420164, PMID:24433392, PMID:28671181, PMID:8663199)

Literature: PMID:12902251, PMID:8663199, PMID:10671186, PMID:9575235, PMID:8636034
